Pathway figure: Proposed model for MALT1 function in NFKB activation
Paper: Antigen Receptor Signaling to NF-κB via CARMA1, BCL10, and MALT1. Margot Thome, et al. Cold Spring Harb Perspect Biol. 2010 Sep;2(9):a003004. PMC2926749, Figure 4
Text mining of the figure suggests these Homo sapiens genes: BCR, BCL10, MALT1, TRAF6

Caption: Proposed model for MALT1 function in NF-κB activation. B-cell receptor (BCR) stimulation induces formation of the CBM complex, which controls NF-κB activation through at least two different mechanisms. The scaffold function of BCL10 and MALT1 are required for TRAF6 recruitment and ubiquitination-dependent activation of the IKK complex, which phosphorylates IκB proteins. The protease activity of MALT1 also contributes to NF-κB activation in an IKK-independent manner, through cleavage of an unknown substrate (???). This might control IκBβ degradation, which occurs with slower kinetics than IκBα degradation and is sustained (), possibly because it depends on additional signaling events. Alternatively, MALT1 protease activity might control NF-κB1 activation at the level of its nuclear translocation or transcriptional activity. The presence of oncogenic mutations in CARMA1 or its upstream regulators may render this pathway constitutively active in diffuse large B-cell lymphoma of the activated B-cell type (ABC DLBCL) (see text for details).
